Pathway figure: Proper Diet and Regular Physical Activity Slow Down the Development of Parkinson Disease
Paper: The Proper Diet and Regular Physical Activity Slow Down the Development of Parkinson Disease. Patryk Andrzej Chromiec, et al. Aging Dis. 2021 Oct;12(7):1605-1623. PMC8460298, F1

Caption: The scheme of neuroprotective and neuroinflammatory factors in PD’s. Based on animal and clinical trial studies [, , , , , -] the selected factors may influence on neuroprotection or neuroinflammation in reducing or worsening Parkinson’s decrease. (A) The proper diet combined with regular physical activity can lead to neuroprotection and consequently lowering the markers of inflammation and free radicals damage of macromolecules, improving the function of mitochondria as well as reducing the risk of osteoporosis, which is associated with decreasing risk of falls. (B) The improper diet and sedentary lifestyle may induce neuroinflammation. In consequences will be observed an increased Hcy level, a strong risk factor for osteoporotic fractures, mitochondrial dysfunction, ROS generation, damage of macromolecules, muscle atrophy and hence a deterioration in the quality-of-life patients. Abbreviation: KYN- kynurenine pathway, KYNA- kynurenine acid, QUIN- quinolinic acid, PGC-1α- peroxisome proliferator-activated receptor-gamma coactivator 1α, ROS-reactive oxygen species, and (indicators: ↓-decrease; ↑-increase).
